EC 6.3.2.56: staphyloferrin B synthase (BRENDA)
MetaCyc pathways: staphyloferrin B biosynthesis

Protein in Staphylococcus aureus: sbnC (Q2G1N1) [Cheung 2009]
Natural substrates and products in Staphylococcus aureus: ATP + 2-[(L-alanin-3-ylcarbamoyl)methyl]-3-(2-aminoethylcarbamoyl)-2-hydroxypropanoate + 2-oxoglutarate -> AMP + diphosphate + staphyloferrin B [Cheung 2009]
Function in Staphylococcus aureus: physiological function (enzyme is involved in biosynthesis of staphyloferrin B. The SbnCEF synthetases and decarboxylase SbnH are necessary and sufficient to produce staphyloferrin B in vitro) [Cheung 2009]
Subunits in Staphylococcus aureus: dimer (and monomer, 2 * 66400, calculated from sequence) [Cheung 2009]; monomer (and dimer, 1 * 66400, calculated from sequence) [Cheung 2009]
Molecular weight in Staphylococcus aureus: enzyme exists as monomer and dimer, gel filtration [Cheung 2009]
pI in Staphylococcus aureus: 4.9 (calculated from sequence) [Cheung 2009]
Application in Staphylococcus aureus: synthesis (the SbnCEF synthetases and decarboxylase SbnH are necessary and sufficient to produce staphyloferrin B in vitro in reactions containing component substrates L-2,3-diaminopropionic acid, citric acid and 2-oxoglutaric acid) [Cheung 2009]
Names used in Staphylococcus aureus: sbnC [Cheung 2009]

Protein in Staphylococcus aureus NCTC 8325: sbnC (Q2G1N1) [Cheung 2009]
Natural substrates and products in Staphylococcus aureus NCTC 8325: ATP + 2-[(L-alanin-3-ylcarbamoyl)methyl]-3-(2-aminoethylcarbamoyl)-2-hydroxypropanoate + 2-oxoglutarate -> AMP + diphosphate + staphyloferrin B [Cheung 2009]

References:
[Cheung 2009] Cheung, J.; Beasley, F.C.; Liu, S.; Lajoie, G.A.; Heinrichs, D.E. Molecular characterization of staphyloferrin B biosynthesis in Staphylococcus aureus (2009), Mol. Microbiol., 74, 594-608 .